Organism: Saccharomyces cerevisiae S288C

Components:
TDA2 (Topoisomerase I damage affected protein 2, UniProt P40045)
AIM21 (Altered inheritance of mitochondria protein 21, UniProt P40563)

Evidence: biological system reconstruction evidence based on inference from background scientific knowledge used in manual assertion (ECO:0005547)

Complex: AIM21-TDA2 actin assembly regulator complex
Complex Portal accession: CPX-3541
Also called: Aim21/Tda2 complex

Localizes to actin cortical patches at sites of endocytosis and negatively regulates barbed end F-actin assembly, resulting in the generation of free actin pools. Necessary for efficient endocytosis and balancing the distribution of actin between patches and cables. Interacts with, and may regulate the activity of, the F-actin capping protein complex (CPX-1637).

Gene Ontology: negative regulation of barbed-end actin filament capping (GO:2000813); actin cortical patch (GO:0030479)